Enzyme: EFM1
Species: Saccharomyces cerevisiae
Database: iPTMnet
Note: the organism is that of the substrates

Substrates (methylation sites) (1):
- TEF1 (translation elongation factor EF-1 alpha): K30 (UniProt); PMID 22522802
